Pip5k1b (MGI:MGI:107930)
Organism: Mus musculus
Type: Gene Ontology causal activity model

Annotated activities:
- Pip5k1b has 1-phosphatidylinositol-4-phosphate 5-kinase activity; occurs in brain [genetic interaction: PMID 20622009]
- Pip5k1b has 1-phosphatidylinositol-4-phosphate 5-kinase activity [direct assay: PMID 8798574]
- Pip5k1b acts causally upstream of or within phosphatidylinositol metabolic process [direct assay: PMID 8798574]
- Pip5k1b acts causally upstream of or within phosphatidylinositol biosynthetic process (occurs in brain) [genetic interaction: PMID 20622009]
- Pip5k1b has protein binding; input Pip5kl1 [physical interaction: PMID 14701839]
Other statements:
- Pip5k1b (located in cytosol (part of brain)) [direct assay: PMID 20622009]